Curated chemical-gene interactions, Comparative Toxicogenomics Database
Organism: Mus musculus

The compound results in decreased activity of protein:
- Mpo (PMID 19296261)

Compound: balsalazide (MeSH C038637)
